(5R)-6-Hydroxy-5-isopropenyl-2-methylhexanoate (cpd08260) in ModelSEED biochemistry

formula C10H17O3, charge -1, mass 185.0; SMILES C=C(C)[C@@H](CO)CCC(C)C(=O)[O-]; InChIKey QJXGZJIBSSFJPK-YGPZHTELSA-M

KEGG C11406

Formed in:
- (3S,6R)-6-Isopropenyl-3-methyl-2-oxo-oxepanone => (5R)-6-Hydroxy-5-isopropenyl-2-methylhexanoate (rxn04257, EC 3.1.1.83)
- H2O + (3S,6R)-6-Isopropenyl-3-methyl-2-oxo-oxepanone => H+ + (5R)-6-Hydroxy-5-isopropenyl-2-methylhexanoate (rxn39707)